itln2 (ZFIN:ZDB-GENE-050411-58)
GO-CAM causal activity model. Organism: Danio rerio.

Annotated activities:
- itln2 acts causally upstream of or within induction of bacterial agglutination [direct assay: PMID 27329687]